A model showing the overlapping functions of MMR and FA proteins in ICL and MMR
Functional and physical interaction between the mismatch repair and FA-BRCA pathways. Stacy A. Williams, et al. Hum Mol Genet. 2011 Nov 15;20(22):4395-4410. PMC3196888, F8

A model showing the overlapping functions of MMR and FA proteins in ICL and MMR. MSH2 is likely involved in the detection of ICLs and early signaling events leading to the monoubiquitylation and chromatin loading of FANCD2 and FANCI, such as recruitment of ATR. MLH1 may play a role in ICL repair downstream of FANCD2 and FANCI monoubiquitylation, dependent on its interaction with both FANCD2 and FANCJ. Conversely, FANCA and FANCD2, along with other members of the FA pathway, may be required for efficient binding between MSH2 and MLH1. This role in the MSH2–MLH1 interaction renders all FA cell lines tested defective in MMR.

Text mining of the figure suggests these Homo sapiens genes: ATR, PMS2, MLH1, MSH2, MSH3
